Cycloartenol <=> 16beta-Hydroxycycloartenol
KEGG reaction R13800

## Equation
Cycloartenol <=> 16beta-Hydroxycycloartenol
